Reaction: N-(octadecanoyl)-sphing-4-enine (MNXM1092733) + Phosphatidyl choline(plasmodium,C16:0,C16:0) (MNXM1093825) = Diacylglycerol(plasmodium,C16:0,C16:0) (MNXM1092763) + N-(octadecanoyl)-sphing-4-enine-1-phosphocholine (MNXM1094129)
Not balanced or not checked.
Compounds:
- N-(octadecanoyl)-sphing-4-enine (MNXM1092733; biggM:crm_pf_18_1_18_0)
- Phosphatidyl choline(plasmodium,C16:0,C16:0) (MNXM1093825; biggM:pchol_pf_16_0_16_0)
- Diacylglycerol(plasmodium,C16:0,C16:0) (MNXM1092763; biggM:dag_pf_16_0_16_0)
- N-(octadecanoyl)-sphing-4-enine-1-phosphocholine (MNXM1094129; biggM:sphymyln_pf_18_1_18_0)

The same reaction in each source database:
- BiGG: N-(octadecanoyl)-sphing-4-enine-1-phosphocholine + Diacylglycerol(plasmodium,C16:0,C16:0) = N-(octadecanoyl)-sphing-4-enine + Phosphatidyl choline(plasmodium,C16:0,C16:0)

Names: Sphingomyelin synthase

Source identifiers: BiGG SMSg_18_1_18_0_pchol_16_0_16_0
MetaNetX MNXR162712
